# Motixafortide
KEGG drug group DG03214

[Members]
D12281  Motixafortide (USAN/INN)
D12282  Motixafortide acetate (USAN)  <US>

[Comment]
ATC code: L03AX23
